Relations of Homo sapiens TMOD3 in Comparative Toxicogenomics Database, through Pathway Commons
This database curates links between chemicals and genes. Its gene-to-gene pairs are inferred by rule, often only because both genes are linked to the same chemical, so the cited papers may not show a direct effect.

TMOD3 has its expression controlled by NOG [PMID 27188386].
TMOD3 has its state changed by OGA.
TMOD3 is affected by 4,4'-sulfonyldiphenol [PMID 34186270]; Bisphenol B [PMID 34186270]; FR900359 [PMID 37730182]; aristolochic acid A [PMID 33212167]; benzo[a]pyrene [PMID 27901495, 32717239]; benzo[a]pyrene diol epoxide I [PMID 20018196]; bisphenol A [PMID 31601247, 34186270, 37567409]; bisphenol F [PMID 34186270]; bufalin [PMID 23091618]; caffeine [PMID 35688186]; copper(II) oxide [PMID 25470785]; copper(II) sulfate [PMID 19549813]; cyclosporin A [PMID 25562108]; dorsomorphin [PMID 27188386]; doxorubicin [PMID 29803840]; enzyme inhibitor [PMID 23301498]; geldanamycin [PMID 26705709]; haloperidol [PMID 34122009]; ozone [PMID 35430440]; paracetamol [PMID 22230336]; phenobarbital [PMID 19159669, 23091169]; phenylmercury acetate [PMID 26272509, 27188386]; potassium chromate [PMID 22714537]; urethane [PMID 28818685].